# S-adenosyl-L-methionine carboxy-lyase [S-adenosyl 3-(methylsulfanyl)propylamine-forming]
KEGG reaction R00178

[Equation]
S-Adenosyl-L-methionine + H+ <=> S-Adenosylmethioninamine + CO2

[Compounds]
  CO2 (C00011, CO2)
  S-Adenosyl-L-methionine (C00019, C15H22N6O5S)
  H+ (C00080, H)
  S-Adenosylmethioninamine (C01137, C14H23N6O3S)

[Substrate-product pairs]
  S-Adenosyl-L-methionine / S-Adenosylmethioninamine (RC00299)

[Pathways]
  Cysteine and methionine metabolism (map00270)
  Arginine and proline metabolism (map00330)
  Metabolic pathways (map01100)
  Biosynthesis of secondary metabolites (map01110)

[Modules]
  Methionine salvage pathway (M00034)
  Polyamine biosynthesis, arginine => agmatine => putrescine => spermidine (M00133)

[Enzymes]
  adenosylmethionine decarboxylase (EC 4.1.1.50)

[Orthologs]
  S-adenosylmethionine decarboxylase (speD, AMD1, K01611): human AMD1; budding yeast SPE2; Arabidopsis SAMDC, AT3G25570, AT5G15950, BUD2; E. coli speD

[Cross-references]
  RHEA: 15984
